Pathway: 7-cyano-7-deazaguanine biosynthesis
Organism: Halorhodospira halophila (strain DSM 244 / SL1) (Ectothiorhodospira halophila (strain DSM 244 / SL1))

Class: Purine metabolism

Member: 7-cyano-7-deazaguanine synthase, gene queC (Hhal_1816), UniProt A1WY18, EC 6.3.4.20
  7-carboxy-7-carbaguanine + NH4(+) + 2 ATP => 7-cyano-7-carbaguanine + 2 AMP + 2 diphosphate + 2 H(+) [RHEA:27982]
  7-carboxy-7-carbaguanine + ATP + H(+) => 7-carboxyadenylyl-7-carbaguanine + diphosphate [RHEA:85175]
  7-carboxyadenylyl-7-carbaguanine + NH4(+) => 7-amido-7-carbaguanine + AMP + 2 H(+) [RHEA:85179]
  7-amido-7-carbaguanine + ATP => 7-iminomethyladenylyl-7-carbaguanine + diphosphate [RHEA:85183]
  7-iminomethyladenylyl-7-carbaguanine => 7-cyano-7-carbaguanine + AMP + H(+) [RHEA:85187]
  Cofactors: Zn(2+)
  Function: Catalyzes the ATP-dependent conversion of 7-carboxy-7-deazaguanine (CDG) to 7-cyano-7-deazaguanine (preQ(0)).
  Evidence for the pathway: by sequence model
